Pathway figure: Oxygen, evolution and redox signalling in the human brain; quantum in the quotidian
Paper: Oxygen, evolution and redox signalling in the human brain; quantum in the quotidian. Damian Miles Bailey. J Physiol. 2019 Jan 1;597(1):15-28. PMC6312417, F4

Caption: A, appearance of genes based on published approximations (Taylor & McElwain, ). B, during normoxia, hypoxia‐inducible factor‐1 alpha (HIF‐1α) is hydroxylated on prolines by the prolyl hydroxylases (PHD), tagging it for recognition by the von Hippel Lindau tumour suppressor protein (VHL), resulting in the continual ubiquitination and degradation of HIF‐1α. During hypoxia, superoxide anions formed in the mitochondrial at the Q0 site of the bc1 complex of Complex III are released into the intermembrane space and enter the cytosol to decrease PHD activity, preventing hydroxylation and resulting in HIF‐1α stabilisation and transcription of genes that collectively preserve cerebral oxygen (O2) homeostasis. Note that ‘quantum’ aspects of cerebral O2 sensing are also outlined. FIH, factor inhibiting HIF; CBP, cyclic AMP‐response element binding protein; HRE, hypoxia response element.
